DNAJC15 (Homo sapiens): relations recorded in Comparative Toxicogenomics Database
This database curates links between chemicals and genes. Its gene-to-gene pairs are inferred by rule, often only because both genes are linked to the same chemical, so the cited papers may not show a direct effect.

DNAJC15 has its expression controlled by NOG [PMID 27188386].
DNAJC15 is affected by 17beta-estradiol [PMID 20660070]; 2,3,7,8-tetrachlorodibenzodioxine [PMID 26159488]; 5-aza-2'-deoxycytidine [PMID 17145863]; DDT [PMID 25014179]; N(alpha)-methyl-L-tryptophan [PMID 31054353]; atrazine [PMID 22378314]; benzo[a]pyrene [PMID 20106945, 21632981, 27901495]; bisphenol A [PMID 30352284]; cadmium atom [PMID 35301059]; carbamazepine [PMID 24752500]; copper(II) sulfate [PMID 19549813]; cyclosporin A [PMID 25562108]; deguelin [PMID 33512557]; diclofenac [PMID 24752500]; diuron [PMID 35967413]; dorsomorphin [PMID 27188386]; hexadecanoic acid [PMID 28073184]; hydrogen peroxide [PMID 18951874]; isotretinoin [PMID 20436886]; methylmercury chloride [PMID 28001369]; phenobarbital [PMID 19084549]; potassium chromate [PMID 22714537]; progesterone [PMID 20660070]; rotenone [PMID 33512557]; silver molecular entity [PMID 29703973].
DNAJC15 is affected by sunitinib [PMID 31533062]; theophylline [PMID 18951874]; valproic acid [PMID 23179753, 25979313, 26272509, 27188386, 28001369].